Biosynthesis of tolypamide in Tolypothrix sp. PCC 7601

Organism: Tolypothrix sp. PCC 7601 (NCBI taxon 1188)
Biosynthetic class: ribosomal, RiPP
Locus: JH930363.1, positions 237885-248358
Annotation: completeness unknown, quality questionable.

Compounds
tolypamide: SMILES CC(C)=CCO[C@H](C)[C@@H]1CC(=O)[C@@H]2CSC(=N2)[C@H](CC2=CC=C(O)C=C2)NC(=O)[C@@H]2CSC(=N2)[C@@H]2CCCN2C(=O)[C@H](C)NC1=O; database ids npatlas:NPA033095

Genes, in cluster order
FDUTEX481_08621 (EKF00809.1; 664 aa, + strand): S8A subfamily subtilase. predicted role: biosynthetic; domains cyanobactin_synth, Peptidase_S8
FDUTEX481_08622 (EKF00810.1; 76 aa, + strand): hypothetical protein
FDUTEX481_08623 (EKF00811.1; 252 aa, + strand): hypothetical protein
FDUTEX481_08624 (EKF00812.1; 63 aa, + strand): hydroxy-delta-5-steroid dehydrogenase, 3 beta- and steroid delta-isomerase 1
FDUTEX481_08625 (EKF00813.1; 776 aa, + strand): putative adenylation/heterocyclization protein. predicted role: biosynthetic; domains TIGR03882, YcaO, Cyanobactin_D_RRE, Goadsporin_CD_RRE, NHLP_CD_RRE
FDUTEX481_08626 (EKF00814.1; 57 aa, + strand): patellamide precursor protein
FDUTEX481_08627 (EKF00815.1; 305 aa, + strand): hypothetical protein
FDUTEX481_08628 (EKF00816.1; 1038 aa, + strand): S8A subfamily subtilase. predicted role: biosynthetic; domains cyanobactin_synth, Peptidase_S8

References: PMID 33586286, doi:10.1002/anie.202015975